N(7)-methylguanine-tRNA biosynthesis in Prochlorococcus marinus (strain MIT 9312)

Class: tRNA modification

Member: tRNA (guanine-N(7)-)-methyltransferase, gene trmB (PMT9312_0242), UniProt Q31CU2, EC 2.1.1.33
  guanosine(46) in tRNA + S-adenosyl-L-methionine = N(7)-methylguanosine(46) in tRNA + S-adenosyl-L-homocysteine [RHEA:42708]
  Evidence for the pathway: by sequence model
